Dolichyl phosphate (cpd11619) in ModelSEED biochemistry

formula C25H43O4P, charge -2, mass 303.0

Synonyms: Dolichol phosphate

KEGG C00110, G10622; BiGG dolp

Formed in:
- H2O + Dolichyl diphosphate <=> Phosphate + 2 H+ + Dolichyl phosphate (rxn05913, EC 3.6.1.43)
- H2O + Dolichyl beta-D-glucosyl phosphate <=> D-Glucose + H+ + Dolichyl phosphate (rxn05915, EC 3.1.4.48)
- CTP + Dolichol <=> H+ + CDP + Dolichyl phosphate (rxn05920, EC 2.7.1.108)
- H2O + Dolichyl beta-D-mannosyl phosphate <=> D-Mannose + Dolichyl phosphate (rxn05972, EC 3.1.4.49)
- Dolichyl diphosphate <=> Dolichyl phosphate (rxn06119, EC 2.7.4.20)
- Protein + Dolichyl D-xylosyl phosphate <=> H+ + Dolichyl phosphate + D-Xylosylprotein (rxn06363, EC 2.4.2.33)
- Protein + Dolichyl phosphate D-mannose <=> H+ + Dolichyl phosphate + O-D-Mannosylprotein (rxn06575, EC 2.4.1.109)
- H2O + Oligosaccharide-PP-Dol <=> H+ + Dolichyl phosphate + Oligosaccharide phosphate (rxn06632, EC 3.6.1.44)
- Dolichyl phosphate D-mannose + (alpha-D-Mannosyl)8-beta-D-mannosyl- diacetylchitobiosyldiphosphodolichol <=> Dolichyl phosphate + (alpha-D-Mannosyl)9-beta-D-mannosyl- diacetylchitobiosyldiphosphodolichol (rxn06835)
- Dolichyl phosphate D-mannose <=> H+ + Dolichyl phosphate + Mannan (rxn09511)
- H+ [inside] + Dolichyl phosphate [inside] <=> H+ [outside] + Dolichyl phosphate [outside] (rxn09647)
- H2O + Dolichyl phosphate D-mannose <=> H+ + D-Mannose + Dolichyl phosphate (rxn11553, EC 3.1.4.49)
- Dolichyl D-xylosyl phosphate + Protein serine <=> H+ + Dolichyl phosphate + D-Xylosylprotein (rxn11568, EC 2.4.2.33)
- Protein serine + Dolichyl phosphate D-mannose <=> H+ + Dolichyl phosphate + O-D-Mannosylprotein (rxn11590, EC 2.4.1.109)
- H2O + Dolichyl beta-D-glucosyl phosphate <=> H+ + beta-D-Glucose + Dolichyl phosphate (rxn15104, EC 3.1.4.48)
- H2O + Dolichyl beta-D-glucosyl phosphate <=> H+ + Dolichyl phosphate + alpha-D-Glucose (rxn15105, EC 3.1.4.48)
- H2O + Dolichyl phosphate D-mannose <=> H+ + Dolichyl phosphate + alpha-D-Mannose (rxn15177, EC 3.1.4.49)
- H2O + Dolichyl phosphate D-mannose <=> H+ + beta-D-Mannose + Dolichyl phosphate (rxn15178, EC 3.1.4.49)
- Dolichyl phosphate D-mannose + G00145 <=> Dolichyl phosphate + G00146 (rxn31283, EC 2.4.1.-)
- Dolichyl phosphate D-mannose + G00148 <=> Dolichyl phosphate + G00149 (rxn31284, EC 2.4.1.-)
- Dolichyl phosphate D-mannose + G00006 <=> Dolichyl phosphate + G10595 (rxn31303, EC 2.4.1.-)
- Dolichyl phosphate D-mannose + G10595 <=> Dolichyl phosphate + G10596 (rxn31304, EC 2.4.1.-)
- Dolichyl phosphate D-mannose + G10597 <=> Dolichyl phosphate + G00007 (rxn31305, EC 2.4.1.-)
- Dolichyl beta-D-glucosyl phosphate + G00007 <=> Dolichyl phosphate + G10598 (rxn31306, EC 2.4.1.-)
- Dolichyl beta-D-glucosyl phosphate + G10598 <=> Dolichyl phosphate + G10599 (rxn31307, EC 2.4.1.-)
- Dolichyl beta-D-glucosyl phosphate + G10599 <=> Dolichyl phosphate + G00008 (rxn31308, EC 2.4.1.-)
- Dolichyl phosphate D-mannose + (GlcN)1(Ino(acyl)-P)1 <=> Dolichyl phosphate + (GlcN)1(Ino(acyl)-P)1(Man)1 (rxn31481)
- Dolichyl phosphate D-mannose + (GlcN)1(Ino(acyl)-P)1(Man)2(EtN)1(P)1 <=> Dolichyl phosphate + (GlcN)1(Ino(acyl)-P)1(Man)3(EtN)1(P)1 (rxn31482)
- Dolichyl phosphate D-mannose + (GlcNAc)2(Man)5(PP-Dol)1 <=> Dolichyl phosphate + (GlcNAc)2(Man)6(PP-Dol)1 (rxn31499)
- Dolichyl phosphate D-mannose + (GlcNAc)2(Man)6(PP-Dol)1 <=> Dolichyl phosphate + (GlcNAc)2(Man)7(PP-Dol)1 (rxn31500)
- Dolichyl phosphate D-mannose + (GlcNAc)2(Man)8(PP-Dol)1 <=> Dolichyl phosphate + (GlcNAc)2(Man)9(PP-Dol)1 (rxn31501)
- (GlcNAc)2(Man)9(PP-Dol)1 + Dolichyl D-glucosyl phosphate <=> Dolichyl phosphate + (Glc)1(GlcNAc)2(Man)9(PP-Dol)1 (rxn31502)
- (Glc)1(GlcNAc)2(Man)9(PP-Dol)1 + Dolichyl D-glucosyl phosphate <=> Dolichyl phosphate + (Glc)2(GlcNAc)2(Man)9(PP-Dol)1 (rxn31503)
- (Glc)2(GlcNAc)2(Man)9(PP-Dol)1 + Dolichyl D-glucosyl phosphate <=> Dolichyl phosphate + (Glc)3(GlcNAc)2(Man)9(PP-Dol)1 (rxn31504)
- H2O + CPD-171 <=> D-Mannose + Dolichyl phosphate (rxn33289, EC 3.1.4.49)
- Dolichyl phosphate D-mannose + G00147 <=> Dolichyl phosphate + G00148 (rxn34312)
- Dolichyl beta-D-glucosyl phosphate + PP-Dol(-a1)GlcNAc(4-b1)GlcNAc(4-b1)Man[(6-a1)Man[(6-a1)Man(2-a1)Man](3-a1)Man(2-a1)Man](3-a1)Man(2-a1)Man(2-a1)Man <=> H+ + Dolichyl phosphate + PP-Dol(-a1)GlcNAc(4-b1)GlcNAc(4-b1)Man[(6-a1)Man[(6-a1)Man(2-a1)Man](3-a1)Man(2-a1)Man](3-a1)Man(2-a1)Man(2-a1)Man(3-a1)Glc (rxn35288)
- Dolichyl beta-D-glucosyl phosphate + PP-Dol(-a1)GlcNAc(4-b1)GlcNAc(4-b1)Man[(6-a1)Man[(6-a1)Man(2-a1)Man](3-a1)Man(2-a1)Man](3-a1)Man(2-a1)Man(2-a1)Man(3-a1)Glc <=> H+ + Dolichyl phosphate + PP-Dol(-a1)GlcNAc(4-b1)GlcNAc(4-b1)Man[(6-a1)Man[(6-a1)Man(2-a1)Man](3-a1)Man(2-a1)Man](3-a1)Man(2-a1)Man(2-a1)Man(3-a1)Glc(3-a1)Glc (rxn35289)
- Dolichyl beta-D-glucosyl phosphate + PP-Dol(-a1)GlcNAc(4-b1)GlcNAc(4-b1)Man[(6-a1)Man[(6-a1)Man(2-a1)Man](3-a1)Man(2-a1)Man](3-a1)Man(2-a1)Man(2-a1)Man(3-a1)Glc(3-a1)Glc <=> H+ + Dolichyl phosphate + PP-Dol(-a1)GlcNAc(4-b1)GlcNAc(4-b1)Man[(6-a1)Man[(6-a1)Man(2-a1)Man](3-a1)Man(2-a1)Man](3-a1)Man(2-a1)Man(2-a1)Man(3-a1)Glc(3-a1)Glc(2-a1)Glc (rxn35290)
- Dolichyl phosphate D-mannose + PP-Dol(-a1)GlcNAc(4-b1)GlcNAc(4-b1)Man[(6-a1)Man](3-a1)Man(2-a1)Man(2-a1)Man <=> H+ + Dolichyl phosphate + PP-Dol(-a1)GlcNAc(4-b1)GlcNAc(4-b1)Man[(6-a1)Man(3-a1)Man](3-a1)Man(2-a1)Man(2-a1)Man (rxn35291)
- Dolichyl phosphate D-mannose + PP-Dol(-a1)GlcNAc(4-b1)GlcNAc(4-b1)Man[(6-a1)Man(3-a1)Man(2-a1)Man](3-a1)Man(2-a1)Man(2-a1)Man <=> H+ + Dolichyl phosphate + PP-Dol(-a1)GlcNAc(4-b1)GlcNAc(4-b1)Man[(6-a1)Man[(6-a1)Man](3-a1)Man(2-a1)Man](3-a1)Man(2-a1)Man(2-a1)Man (rxn35292)
- Dolichyl phosphate D-mannose + PP-Dol(-a1)GlcNAc(4-b1)GlcNAc(4-b1)Man[(6-a1)Man(3-a1)Man](3-a1)Man(2-a1)Man(2-a1)Man <=> H+ + Dolichyl phosphate + PP-Dol(-a1)GlcNAc(4-b1)GlcNAc(4-b1)Man[(6-a1)Man(3-a1)Man(2-a1)Man](3-a1)Man(2-a1)Man(2-a1)Man (rxn35295)
- Dolichyl phosphate D-mannose + PP-Dol(-a1)GlcNAc(4-b1)GlcNAc(4-b1)Man[(6-a1)Man[(6-a1)Man](3-a1)Man(2-a1)Man](3-a1)Man(2-a1)Man(2-a1)Man <=> H+ + Dolichyl phosphate + PP-Dol(-a1)GlcNAc(4-b1)GlcNAc(4-b1)Man[(6-a1)Man[(6-a1)Man(2-a1)Man](3-a1)Man(2-a1)Man](3-a1)Man(2-a1)Man(2-a1)Man (rxn35296)
- Dolichyl phosphate D-mannose + (GlcN)1(Ino(acyl)-P)1(Man)1(EtN)1(P)1 <=> Dolichyl phosphate + (GlcN)1(Ino(acyl)-P)1(Man)2(EtN)1(P)1 (rxn39531)
- Dolichyl phosphate D-mannose + (GlcNAc)2(Man)7(PP-Dol)1 <=> Dolichyl phosphate + (GlcNAc)2(Man)8(PP-Dol)1 (rxn39676)
- Dolichyl phosphate D-mannose + (GlcN)1(Ino(acyl)-P)1(Man)3(EtN)1(P)1 <=> Dolichyl phosphate + (GlcN)1(Ino(acyl)-P)1(Man)4(EtN)1(P)1 (rxn39789)
- Protein serine + Dolichyl phosphate D-mannose <=> Dolichyl phosphate + (Man)1(Ser/Thr)1 (rxn39838)
- CTP + di-trans,poly-cis-dolichol <=> H+ + CDP + Dolichyl phosphate (rxn48810)
- H2O + a dolichyl diphosphooligosaccharide <=> 2 H+ + Dolichyl phosphate + Oligosaccharide phosphate (rxn48964)
- Dolichyl beta-D-mannosyl phosphate + L-seryl-[protein] <=> H+ + Dolichyl phosphate + 3-O-(alpha-D-mannosyl)-L-seryl-[protein] (rxn49135)
- Dolichyl D-xylosyl phosphate + L-seryl-[protein] <=> H+ + Dolichyl phosphate + 3-O-(beta-D-xylosyl)-L-seryl-[protein] (rxn49203)
- Dolichyl beta-D-mannosyl phosphate + alpha-D-Man-(1->2)-alpha-D-Man-(1->2)-alpha-D-Man-(1->3)-[alpha-D-Man-(1->6)]-beta-D-Man-(1->4)-beta-D-GlcNAc-(1->4)-alpha-D-GlcNAc-diphosphodolichol <=> H+ + Dolichyl phosphate + alpha-D-Man-(1->2)-alpha-D-Man-(1->2)-alpha-D-Man-(1->3)-[alpha-D-Man-(1->3)-alpha-D-Man-(1->6)]-beta-D-Man-(1->4)-beta-D-GlcNAc-(1->4)-alpha-D-GlcNAc-diphosphodolichol (rxn49885)
- Dolichyl beta-D-mannosyl phosphate + alpha-D-Man-(1->2)-alpha-D-Man-(1->2)-alpha-D-Man-(1->3)-[alpha-D-Man-(1->3)-alpha-D-Man-(1->6)]-beta-D-Man-(1->4)-beta-D-GlcNAc-(1->4)-alpha-D-GlcNAc-diphosphodolichol <=> H+ + Dolichyl phosphate + alpha-D-Man-(1->2)-alpha-D-Man-(1->2)-alpha-D-Man-(1->3)-[alpha-D-Man-(1->2)-alpha-D-Man-(1->3)-alpha-D-Man-(1->6)]-beta-D-Man-(1->4)-beta-D-GlcNAc-(1->4)-alpha-D-GlcNAc-diphosphodolichol (rxn49886)
- Dolichyl beta-D-mannosyl phosphate + alpha-D-Man-(1->2)-alpha-D-Man-(1->2)-alpha-D-Man-(1->3)-[alpha-D-Man-(1->2)-alpha-D-Man-(1->3)-alpha-D-Man-(1->6)]-beta-D-Man-(1->4)-beta-D-GlcNAc-(1->4)-alpha-D-GlcNAc-diphosphodolichol <=> H+ + Dolichyl phosphate + alpha-D-Man-(1->2)-alpha-D-Man-(1->2)-alpha-D-Man-(1->3)-[alpha-D-Man-(1->2)-alpha-D-Man-(1->3)-[alpha-D-Man-(1->6)]-alpha-D-Man-(1->6)]-beta-D-Man-(1->4)-beta-D-GlcNAc-(1->4)-alpha-D-GlcNAc-diphosphodolichol (rxn49887)
- Dolichyl beta-D-mannosyl phosphate + alpha-D-Man-(1->2)-alpha-D-Man-(1->2)-alpha-D-Man-(1->3)-[alpha-D-Man-(1->2)-alpha-D-Man-(1->3)-[alpha-D-Man-(1->6)]-alpha-D-Man-(1->6)]-beta-D-Man-(1->4)-beta-D-GlcNAc-(1->4)-alpha-D-GlcNAc-diphosphodolichol <=> H+ + Dolichyl phosphate + alpha-D-Man-(1->2)-alpha-D-Man-(1->2)-alpha-D-Man-(1->3)-[alpha-D-Man-(1->2)-alpha-D-Man-(1->3)-[alpha-D-Man-(1->2)-alpha-D-Man-(1->6)]-alpha-D-Man-(1->6)]-beta-D-Man-(1->4)-beta-D-GlcNAc-(1->4)-alpha-D-GlcNAc-diphosphodolichol (rxn49888)
- Dolichyl beta-D-glucosyl phosphate + alpha-D-Glc-(1->3)-alpha-D-Glc-(1->3)-alpha-D-Man-(1->2)-alpha-D-Man-(1->2)-alpha-D-Man-(1->3)-[alpha-D-Man-(1->2)-alpha-D-Man-(1->3)-[alpha-D-Man-(1->2)-alpha-D-Man-(1->6)]-alpha-D-Man-(1->6)]-beta-D-Man-(1->4)-beta-D-GlcNAc-(1->4)-alpha-D-GlcNAc-diphosphodolichol <=> H+ + Dolichyl phosphate + alpha-D-Glc-(1->2)-alpha-D-Glc-(1->3)-alpha-D-Glc-(1->3)-alpha-D-Man-(1->2)-alpha-D-Man-(1->2)-alpha-D-Man-(1->3)-[alpha-D-Man-(1->2)-alpha-D-Man-(1->3)-[alpha-D-Man-(1->2)-alpha-D-Man-(1->6)]-alpha-D-Man-(1->6)]-beta-D-Man-(1->4)-beta-D-GlcNAc-(1->4)-alpha-D-GlcNAc-diphosphodolichol (rxn49889)
- Dolichyl beta-D-glucosyl phosphate + alpha-D-Man-(1->2)-alpha-D-Man-(1->2)-alpha-D-Man-(1->3)-[alpha-D-Man-(1->2)-alpha-D-Man-(1->3)-[alpha-D-Man-(1->2)-alpha-D-Man-(1->6)]-alpha-D-Man-(1->6)]-beta-D-Man-(1->4)-beta-D-GlcNAc-(1->4)-alpha-D-GlcNAc-diphosphodolichol <=> H+ + Dolichyl phosphate + alpha-D-Glc-(1->3)-alpha-D-Man-(1->2)-alpha-D-Man-(1->2)-alpha-D-Man-(1->3)-[alpha-D-Man-(1->2)-alpha-D-Man-(1->3)-[alpha-D-Man-(1->2)-alpha-D-Man-(1->6)]-alpha-D-Man-(1->6)]-beta-D-Man-(1->4)-beta-D-GlcNAc-(1->4)-alpha-D-GlcNAc-diphosphodolichol (rxn49972)
- Dolichyl beta-D-glucosyl phosphate + alpha-D-Glc-(1->3)-alpha-D-Man-(1->2)-alpha-D-Man-(1->2)-alpha-D-Man-(1->3)-[alpha-D-Man-(1->2)-alpha-D-Man-(1->3)-[alpha-D-Man-(1->2)-alpha-D-Man-(1->6)]-alpha-D-Man-(1->6)]-beta-D-Man-(1->4)-beta-D-GlcNAc-(1->4)-alpha-D-GlcNAc-diphosphodolichol <=> H+ + Dolichyl phosphate + alpha-D-Glc-(1->3)-alpha-D-Glc-(1->3)-alpha-D-Man-(1->2)-alpha-D-Man-(1->2)-alpha-D-Man-(1->3)-[alpha-D-Man-(1->2)-alpha-D-Man-(1->3)-[alpha-D-Man-(1->2)-alpha-D-Man-(1->6)]-alpha-D-Man-(1->6)]-beta-D-Man-(1->4)-beta-D-GlcNAc-(1->4)-alpha-D-GlcNAc-diphosphodolichol (rxn49996)
- Dolichyl beta-D-mannosyl phosphate + L-threonyl-[protein] <=> H+ + Dolichyl phosphate + 3-O-(alpha-D-Mannosyl)-L-threonyl-[protein] (rxn53491)
- Chenodiol + Dolichyl beta-D-glucosyl phosphate <=> H+ + Dolichyl phosphate + beta-D-glucosyl-(1->3)-O-chenodeoxycholate (rxn54612)
Consumed in:
- H2O + Dolichyl phosphate <=> Phosphate + Dolichol (rxn05912, EC 3.1.3.51)
- UDP-glucose + Dolichyl phosphate <=> UDP + Dolichyl beta-D-glucosyl phosphate (rxn05914, EC 2.4.1.117)
- UDP-N-acetylglucosamine + Dolichyl phosphate <=> UMP + N-Acetyl-D-glucosaminyldiphosphodolichol (rxn05916, EC 2.7.8.15)
- UDP-N-acetylglucosamine + Dolichyl phosphate <=> UDP + Dolichyl N-acetyl-alpha-D-glucosaminyl phosphate (rxn05917, EC 2.4.1.153)
- GDP-mannose + Dolichyl phosphate <=> GDP + Dolichyl phosphate D-mannose (rxn05918, EC 2.4.1.83)
- UDP-xylose + Dolichyl phosphate <=> UDP + Dolichyl D-xylosyl phosphate (rxn06003, EC 2.4.2.32)
- UDP-N-acetylglucosamine + Dolichyl phosphate <=> UMP (rxn07002, EC 2.7.8.15)
- GDP-mannose [inside] + Dolichyl phosphate [inside] <=> GDP [inside] + Dolichyl phosphate D-mannose [outside] (rxn09510)
- GDP-mannose + Dolichyl phosphate <=> GDP + CPD-171 (rxn32448, EC 2.4.1.83)
- UDP-N-acetylglucosamine + 2 H+ + Dolichyl phosphate <=> UMP + PP-Dol(-a1)GlcNAc (rxn35299)
- UDP-N-acetylglucosamine + Dolichyl phosphate <=> UMP + N-acetyl-alpha-D-glucosaminyl-diphosphodolichol (rxn48823)
- H2O + Dolichyl phosphate <=> Phosphate + di-trans,poly-cis-dolichol (rxn48860)
- GDP-mannose + Dolichyl phosphate <=> GDP + Dolichyl beta-D-mannosyl phosphate (rxn49393)